Possible Homo sapiens genes, matched automatically to the figure's text: BIN2, RAC3, RIC1, FER

Caption: The impacts of phytohormones on cellulose synthesis and microtubule (MT) organization. Cellulose is synthesized by plasma membrane (PM)-localized cellulose synthase (CESA) complexes (CSC) that move along underlying cortical MT. CESAs are synthesized at the endoplasmic reticulum (ER) and then transported via the Golgi and the trans-Golgi Network (TGN) to the PM, possibly via small CESA compartments (SmaCCs). Phytohormones regulate CESA expression. For example, the brassinosteroid (BR)-regulated transcription factor BES1 can directly bind to the promoter of CESAs, thus activating expression. Also, the gibberellin (GA)-mediated DELLA-NAC signalling pathway may regulate CESA expression and secondary wall biosynthesis. Besides transcriptional regulation, phytohormones can control post-translational modifications of CESAs. Here, BIN2, a negative regulator of BR signalling, negatively regulates CSC activity and cellulose synthesis by phosphorylating CESA1 in Arabidopsis. Some PM-localized receptor kinases provide links between hormone signalling and cellulose and cell wall synthesis. FEI1 and 2, two leucine-rich repeat receptor kinases, might interact with ACS, an important component for ethylene (ET) synthesis, which may regulate cellulose synthesis and cell expansion. The protein kinases THESEUS (THE1) and FERONIA (FER) might connect jasmonic acid (JA) signalling, cellulose synthesis and cell wall integrity. Notably, most of the links between phytohormone levels, signalling and cellulose synthesis are indirect and much work is needed to consolidate the connections and underlying mechanisms. MT organization and dynamics are regulated by phytohormones. For instance, auxin (IAA) impacts MT organization via the IAA-ABP1-ROP6-RIC1-KTN1 pathway. Moreover, prefoldin (PFD) proteins can interact with DELLAs and then directly influence MT dimerization and behaviour. The data presented here derive from current studies on Arabidopsis.
Paper: Associations between phytohormones and cellulose biosynthesis in land plants. Liu Wang, et al. Ann Bot. 2020 Oct 9;126(5):807-824. PMC7539351, F1
Pathway figure: Associations between phytohormones and cellulose biosynthesis in land plants
